5,10-dihydro-phenazine-1-carboxylate (cpd23621) in ModelSEED biochemistry

formula C13H9N2O2, charge -1, mass 226.0; SMILES O=C([O-])c1cccc2c1Nc1ccccc1N2; InChIKey RWCXEOMFBZOODX-UHFFFAOYSA-M

Synonyms: 5,10-dihydrophenazine 1-carboxylate; 5,10-dihydrophenazine-1-carboxylate

MetaCyc CPD-12874; ChEBI 78312

Formed in:
- (10aS)-10,10a-dihydrophenazine-1-carboxylate <=> 5,10-dihydro-phenazine-1-carboxylate (rxn40907)
Consumed in:
- O2 + 5,10-dihydro-phenazine-1-carboxylate => H2O2 + phenazine-1-carboxylic acid (rxn44877)
- DMAPP + 5,10-dihydro-phenazine-1-carboxylate => PPi + 5,10-dihydro-9-dimethylallylphenazine 1-carboxylate (rxn46260, EC 2.5.1.121)